Variant: CDH3 mutation
KEGG variant 1001v1, Homo sapiens
Type: Loss of function
Gene: CDH3  cadherin-3 isoform 1 preproprotein

## Variations
mutations; OmimVar: 114021

## Networks
Cadherin signaling (nt06549)

## Diseases
Ectodermal dysplasia, ectrodactyly, and macular dystrophy (H00639)
Congenital hypotrichosis with juvenile macular dystrophy (H00785)

## References
Sprecher E et al. Hypotrichosis with juvenile macular dystrophy is caused by a mutation in CDH3, encoding P-cadherin. Nat Genet 29:134-6 (2001) PMID:11544476
